Organism: Campylobacter jejuni subsp. doylei 269.97
EC: 1.1.1.267
Specific function: Catalyzes the NADP-dependent rearrangement and reduction of 1-deoxy-D-xylulose-5-phosphate (DXP) to 2-C-methyl-D-erythritol 4-phosphate (MEP).
Domains: DXP_redisom_C (PF08436), DXP_reductoisom (PF02670), DXPR_C (PF13288)

Pathways:
Biosynthesis of secondary metabolites (map01110); isopentenyl diphosphate biosynthesis via DXP pathway; Terpenoid backbone biosynthesis (map00900)

Associated metabolites:
2-C-Methyl-D-erythritol

Gene Ontology:
Biological process: terpenoid biosynthetic process; isopentenyl diphosphate biosynthetic process, methylerythritol 4-phosphate pathway
Molecular function: metal ion binding; NADPH binding; 1-deoxy-D-xylulose-5-phosphate reductoisomerase activity

Protein: 1-deoxy-D-xylulose 5-phosphate reductoisomerase (gene DXR, UniProt A7H243, HMDBP12223); also called DXP reductoisomerase, 1-deoxyxylulose-5-phosphate reductoisomerase, 2-C-methyl-D-erythritol 4-phosphate synthase